Pathway figure: Main components and crosstalk between the Ras-Raf-mitogen-activated protein kinase-Ras- extracellular signal-regulated kinase (Ras-Raf-MEK-ERK) pathway, the spleen tyrosine kinase (SYK) pathway and the PI3K-Akt-mTOR pathway
Paper: The PI3K-Akt-mTOR Signaling Pathway in Human Acute Myeloid Leukemia (AML) Cells. Ina Nepstad, et al. Int J Mol Sci. 2020 Apr;21(8):2907. PMC7215987, F2
Candidate Homo sapiens genes, from OCR of the figure and alias matching: PTEN, PDK1, IRS1, SRC, SYK, TSC2, TSC1, RHEB, BAD, DEPTOR, EIF4E

Caption: Main components and crosstalk between the Ras-Raf-mitogen-activated protein kinase-Ras- extracellular signal-regulated kinase (Ras-Raf-MEK-ERK) pathway, the spleen tyrosine kinase (SYK) pathway and the PI3K-Akt-mTOR pathway. All pathways respond to extracellular and intracellular signals to control cell survival, proliferation, motility, and metabolism, and are activated by the binding of a growth factor to a receptor tyrosine kinase (RTK) or integrins to receptors. In the Ras-MAPK pathway, this binding produces binding sites for the SHC and GRB2 adaptor molecules that recruit SOS to the membrane. SOS catalyzes the exchange of Ras GDP to Ras GTP, followed by the recruitment and activation of Raf. Protein kinase C (PKC) is directly bound and activated by phorbol 12-myristate 13-acetate (PMA) through its mimicking of the natural ligand of PKC. The mechanism by which PKC activates ERK remains unclear. Following a Ras activation of MEK, ERK is activated through an activation loop phosphorylation. The pathway is further regulated by a negative feedback loop from ERK. Pathway crosstalk is regulated through cross-inhibition and cross-activation between the components of the Ras-Raf-MEK-ERK and PI3K-Akt-mTOR pathways. Pathway crosstalk can also be regulated by binding of the p85 subunit of PI3K by phosphorylated SYK. When active, SYK increases the catalytic activity of PI3K, resulting in conversion of phosphatidylinositol 4,5-bisphosphate (PIP2) to PIP3. PI3K-Akt and Ras-Raf-MEK-ERK signaling networks exhibit examples of crosstalk between intracellular signaling proteins. Positive regulation (activation/stimulation) of the pathways is presented as black arrows, and negative regulation (inhibition) of the pathways is presented as red blunt-ended lines. PI3K and Ras-Raf-MEK-ERK signaling meet on mTORC1, which is the master controller of protein translation. PTEN acts as a strong negative regulator of both pathways. Akt can cross-react with among others the Forkhead box O (FOXO), B-cell lymphoma (BCL) 2-associated agonist of cell death (BAD), glycogen synthase kinase 3 (GSK3) and phosphofructokinase-2 (PFK2). The abbreviations shown in the figure can be found in the list of abbreviations.
